Drug: Processed ginger (JP19)
KEGG drug D06702

Properties:
* Source: Zingiber officinale
* Component: [6]-Shogaol, [6]-Gingerol, (8)-Gingerol, (10)-Gingerol, Zingerone, Zingiberene, Galanolactone, Zingiberol, alpha-Bisabolene, beta-Bisabolene, gamma-Bisabolene, alpha-Zingiberene, alpha-Curcumene, beta-Curcumene, Zerumbone, Geranial, beta-Phellandrene, Comphene, Linalool, Methylheptenone, Nonylaldehyde, d-Borneol, Farnesene, Dihydrogingerol, Nerol, alpha-Terpineol, Sabinene

Efficacy:
* Analgesic, Anti-inflammatory, Antipyretic, Antitussive

Classification:
* Therapeutic category of drugs in Japan > 5  Crude drugs and Chinese medicine formulations > 51  Crude drugs > 510  Crude drugs > 5100  Crude drugs
* Risk category of Japanese OTC drugs > Third-class OTC drugs > Crude drugs > Processed ginger
* Traditional Chinese Medicine in Japan > Crude drugs > Stomachic and antidiarrheal drugs > Stomachic and antidiarrheal drugs
* Traditional Chinese Medicine in Japan > Crude drugs > Drugs for warming the interior > Drugs for warming the interior
* Crude drugs > Monocot plants > Zingiberaceae (ginger family)
* Drugs listed in the Japanese Pharmacopoeia > Crude drugs

Comment:
* Zingiberaceae (ginger family) Zingiber officinale rhizome
* Major component: Gingerol
* Therapeutic category: 5100
* Product: D06702<JP>

Cross-references:
* PubChem: 47208353
